SPARC: innate immunity interactions
Curated in InnateDB. Organism: Homo sapiens.

- Cleavage reaction involving SPARC and MMP3 (protein cleavage; SPARC as enzyme target, MMP3 as enzyme). protease assay, PMID 12867428
- Cleavage reaction involving SPARC and PLG (protein cleavage; SPARC as enzyme target, PLG as enzyme). protease assay, PMID 7514608
- Complex of 3 interactors (physical association). anti bait coimmunoprecipitation, PMID 15034927
- DNMT1 interacts with SPARC (physical association). chromatin immunoprecipitation assays, colorectal cancer cell line, PMID 18458674
- FGA interacts with SPARC (physical association). surface plasmon resonance, PMID 16263253
- PDGFA interacts with SPARC (physical association). surface plasmon resonance array, PMID 9692901
- PDGFB interacts with SPARC (physical association). surface plasmon resonance array, PMID 9692901
- SEBOX interacts with SPARC (physical association). solid phase assay, PMID 9164872
- SPARC interacts with CASP8 (physical association). anti bait coimmunoprecipitation, colorectal cancer cell line, PMID 17897953
- SPARC interacts with COL3A1 (physical association). x-ray crystallography, PMID 19011090
- SPARC interacts with PLG (physical association). solid phase assay, PMID 7982919
- STAB1 interacts with SPARC (physical association). phage display, PMID 16670288; solid phase assay, PMID 16670288
- THBS1 interacts with SPARC (physical association). solid phase assay, PMID 3402455